Candidate Homo sapiens genes, from OCR of the figure and alias matching: EIF2A, IRAK1, IRAK4, CASP8, TRAF6, CGAS, IRF3
Candidate Mus musculus genes, from OCR of the figure and alias matching: Eif2a, Irak1, Irak4, Casp8, Traf6, Cgas, Irf3

Caption: Signal transduction pathways in tumor cells and targeting for oHSV replication and spread. PKR signaling (left) confers a strong defense against viral infection which is activated by dsRNA from viral infection leading to auto-phosphorylation of PKR which phosphorylates eIF-2α. Phosphorylated eIF-2α leads to inhibition of cellular translation and prevents viral protein translation in the process. The PKR pathway is attenuated by oHSV via ICP34.5 which regulates PP1 and leads to PP1-mediated dephosphorylation of eIF-2α. VHS is an oHSV tegument nuclease that is able to degrade viral RNA and thus avoid PKR signaling activation. Furthermore, US11 of oHSV directly interacts with PKR and prevents its auto-phosphorylation. Additionally, PKR regulates cellular apoptosis pathways via Caspase 8 and p38-MAPK signaling, and also contributes to anti-viral response via p38–MAPK and NF-κB signaling pathways. Toll-like receptors (middle) are another pathway activated in infected cells and are able to detect viral nucleic acids. Upon entry of virus in the host cell, endosomes of infected cells detect viral nucleic acids leading to TLR activation. This leads to the recruitment of the adaptor protein, MyD88 and complexes with IRAK and TRAF6 ultimately leading to NK-κB activation and an anti-viral response. cGAS-STING signaling (right) is activated through viral dsDNA and is detected by cell cyclic GMP–AMP synthase(cGAS). Activation of cGAS leads to synthesis of 2′,3′-cGAMP and causes activation of its downstream target located on the cell’s endoplasmic reticulum, STING. Activation of STING leads to creation of autophagosomes and causes upregulation of Type I interferon gene expression and a strong anti-viral response. These pathways may be targeted with oHSV transgenes or innate features of oHSV to attenuate the host tumor cell anti-viral response.
Paper: Replication and Spread of Oncolytic Herpes Simplex Virus in Solid Tumors. Bangxing Hong, et al. Viruses. 2022 Jan;14(1):118. PMC8778098, F1
Pathway figure: Replication and Spread of Oncolytic Herpes Simplex Virus in Solid Tumors
